UME6 regulon (part 2 of 2)
Candida albicans SC5314, YEASTRACT+

Systematic name: C1_06280C_A
Product: Zn(II)2Cys6 transcription factor UME6
Targets: 3185 genes: 0 with DNA binding evidence, 3185 with expression evidence, 0 with both
Sign: positive means that the factor raises the gene's expression

C4_03080W_A, C4_03140C_A, C4_03320W_A, CPD2, C4_03730C_A, C4_03750C_A, C4_03850W_A, C4_04720W_A, C4_05180C_A, C4_05220C_A, C4_05260W_A, C4_05440C_A, C4_05650W_A, C4_05740C_A, C4_05790W_A, C4_05890W_A, C4_06140C_A, C4_06360C_A, MNN46, C5_00380W_A, C5_00400C_A, C5_00510W_A, C5_00610C_A, PPR4, C5_01430C_A,
C5_01490C_A, C5_01590W_A, C5_01870W_A, C5_02010C_A, C5_02070C_A, HIR2, C5_02920W_A, C5_03000C_A, RUT1, C5_03100C_A, C5_03170C_A, C5_03300C_A, C5_03410C_A, C5_03950W_A, C5_03980W_A, C5_04720C_A, C5_04900C_A, C5_04910W_A, C5_04950C_A, C6_00500C_A, C6_01040C_A, C6_01090C_A, C6_01220C_A, C6_01360W_A, C6_01550C_A,
C6_02150C_A, C6_02230W_A, C6_02290C_A, C6_02370C_A, C6_02460C_A, C6_02690C_A, C6_02970C_A, C6_02980C_A, C6_03300C_A, C6_03370W_A, C6_03380W_A, C6_03550C_A, CCZ1, C6_03730C_A, C6_04050W_A, C6_04060W_A, C6_04120C_A, C6_04180W_A, C7_01030C_A, C7_01480W_A, C7_02350C_A, SAP190, C7_03270W_A, C7_03350C_A, C7_03400C_A,
C7_03410C_A, C7_03480W_A, C7_03590C_A, C7_03820C_A, C7_04140C_A, C7_04200C_A, CAM1-1, CAR1, CAT2, CBK1, CCC1, CDC24, CDC37, CDC5, CDC53, CDC55, CDS1, CGT1, CHR1, CHS3, CHS6, CIC1, CPA2, CPH2, CRM1,
CR_00230W_A, CR_00450C_A, CR_00570W_A, CR_01020C_A, PRP40, CR_01280C_A, CR_01370C_A, CR_01380W_A, CR_02060W_A, CR_03080C_A, CR_03240C_A, CR_03360W_A, CR_03540W_A, CR_03640C_A, CR_04160C_A, CR_04170W_A, CR_04240C_A, CR_04300W_A, CR_04870C_A, SAP155, CR_05550C_A, MDM36, CR_05840W_A, CR_06320C_A, CR_06510W_A,
CR_06680C_A, CR_07460C_A, CR_07640C_A, DBP6, CR_08420W_A, CR_08500W_A, CR_08620C_A, CR_09740W_A, CR_09800C_A, CR_10060W_A, CR_10140W_A, CR_10170C_A, CR_10190C_A, CR_10290C_A, CR_10470C_A, CTF1, DBF2, DBP3, DBP7, DIP2, DJP1, DNM1, DSL1, DUN1, ECM25,
ELF1, EMP46, ERB1, ERF1, ERG6, EXO70, FAV1, FCY23, FGR39, FMO1, FZO1, GAL1, GAL10, GCD7, GCN4, GCR3, GCV1, GEA2, GFA1, GIT1, GLN4, GLY1, GPX2, GRX3, GTR1,
GUT1, HAP2, HAP41, HAS1, HBR2, HBR3, HCA4, HDA1, HEM3, HGH1, HMS1, HMX1, IDI1, IDP2, IML1, ISA1, JIP5, KAR3, KAR9, KEX2, KIP2, KRE30, KRR1, LAC1, LAG1,
LEA1, LIG1, LMO1, LTE1, LYS14, LYS2, LYS22, MAK21, MAK32, MAK5, MAM33, MAS2, MDH1, MDL1, MDM34, MDN1, MED14, MES1, MET13, MLT1, MNN23, MNT2, MON2, MRP20, MRP7,
MRPL27, MRPL3, MRPL8, MRS7, MSH3, MSI3, MSK1, MTM1, MTR10, MUB1, MYO1, MYO2, NAM7, NAN1, NCS2, NHX1, NIP1, NMD5, NOC2, NOC4, NOG1, NOP4, NOP5, NOT3, NRM1,
NSA1, NUP188, NUP60, NUP84, NUP85, OCH1, OGG1, PCL5, PDB1, PDK2, PDX1, PEL1, PES1, PEX1, PEX6, PEX7, PEX8, PHM7, PLC1, POL5, POX1-3, PPR1, PPT1, PRN4, PRP39,
PRT1, PTC4, PTP2, PTP3, PUS7, PUT1, PWP1, PWP2, PYC2, RAM1, RAT1, REG1, REI1, RFC5, RFX2, RGT1, RIC1, RKI1, RLP24, RMS1, RPA190, RPB4, RPC19, RPC31, RPD3,
RPF1, RPF2, RPM2, RPN4, RPO41, RPP1, RRP6, RRP8, RRS1, RTF1, SAS10, SCH9, SDA1, SEC1, SEC15, SEC27, SEC34, SEC8, SEC9, SEF2, SEO1, SGD1, SGE1, SHA3, SHE3,
SHE9, SIK1, SIT4, SMC1, SMC2, SMC3, SMF12, SMI1B, SNO1, SNQ2, SNU114, SPA2, SPB1, SPC98, SSF1, SSN3, STE24, STR2, SUV3, TAF60, TEA1, TEM1, TEN1, THG1, TLG2,
TOP1, TRP2, TRY2, TUB2, TUB4, TYE7, UAP1, UBP1, URA3, URA4, UTP13, UTP20, UTP21, UTP4, UTP5, UTP8, UTP9, VAN1, VAS1, VMA5, VPS16, VRG4, WAR1, YAH1, YBP1,
YCG1, YDJ1, YHB5, YNK1, YPT72, ZCF17, ZCF19, ZCF23

RNA-seq analysis - WT vs TF Deletion (indirect evidence; PMID 30870623). Strain SN250. Condition: Grown in a YPD medium with 10% serum at 37ºC. Transcription factor gene deletion. Genes positively regulated (1012):
AAT1, AAT21, ACS2, ACT1, ADR1, AFG1, AGE1, AGM1, AHR1, ALD6, ALG5, ALG6, ALG7, ALG9, ALK8, ALS3, ANT1, APC1, APL2, ARF3, ARH2, ARL1, ARO8, ARO9, ARP1,
ARR3, ATO1, ATO2, ATX1, AVT4, AVT7, AXL2, AYR2, BDF1, BEM2, BGL22, BIG1, BMT1, BMT5, BMT6, BMT7, BNI4, BRE1, BRG1, BUB1, BUD14, BUD2, BUL1, C1_00190C_A, C1_00200C_A,
C1_00310W_A, C1_00320W_A, C1_00410C_A, C1_00580W_A, C1_00660C_A, TRI1, C1_00920W_A, C1_01080W_A, C1_01210W_A, C1_01290C_A, C1_01460W_A, C1_01620C_A, C1_01630W_A, C1_01720C_A, C1_01840C_A, C1_02100W_A, C1_02270C_A, C1_02470W_A, C1_02500W_A, C1_02730W_A, TCB3, C1_03170C_A, C1_03330C_A, C1_03410W_A, C1_03440C_A,
C1_03490W_A, C1_03600W_A, C1_03720C_A, IFD1, C1_04150C_A, C1_04180W_A, C1_04200C_A, C1_04280C_A, C1_04460C_A, C1_04490W_A, C1_04620W_A, NEO1, C1_04860W_A, C1_04930C_A, C1_05100W_A, C1_05160C_A, C1_05320C_A, C1_05440C_A, C1_05740C_A, C1_05900W_A, C1_05920W_A, C1_05950C_A, C1_05980W_A, C1_05990C_A, C1_06190C_A,
C1_06200W_A, C1_06250W_A, C1_06270W_A, C1_06480C_A, C1_06920C_A, C1_06980C_A, C1_07040C_A, C1_07050C_A, C1_07160C_A, C1_07260C_A, C1_07400C_A, C1_07490C_A, C1_07640C_A, C1_07780W_A, C1_07850C_A, C1_07980C_A, C1_07990C_A, C1_08340C_A, C1_08440C_A, C1_08680C_A, C1_08900W_A, MNN47, C1_09210C_A, C1_09220W_A, C1_09240C_A,
C1_09430W_A, C1_09440W_A, C1_09650W_A, RFA3, C1_09950C_A, HNV1, C1_10190W_A, C1_10240C_A, GPC1, C1_10560C_A, C1_10630C_A, TCB1, C1_10890C_A, C1_11010C_A, C1_11120C_A, C1_11140W_A, C1_11250W_A, C1_11610C_A, C1_11620W_A, C1_11730W_A, C1_11950W_A, C1_12060C_A, C1_12110C_A, C1_12150C_A, C1_12530C_A,
C1_12580W_A, C1_12690C_A, C1_12700W_A, C1_12880C_A, C1_12910W_A, C1_12920C_A, C1_13030C_A, C1_13040C_A, C1_13100W_A, C1_13590W_A, C1_13810W_A, SMF13, ATG12, C1_14050C_A, C1_14060W_A, C1_14170W_A, C1_14180W_A, C2_00640W_A, C2_00690W_A, C2_00750W_A, C2_01040W_A, C2_01250W_A, C2_01340W_A, C2_01440C_A, C2_01660C_A,
C2_02140C_A, C2_02260W_A, C2_02390W_A, VAM6, BNA32, C2_02660W_A, C2_02840C_A, BNA31, C2_03290W_A, C2_03530W_A, C2_03890W_A, C2_04330C_A, C2_04340C_A, C2_04740C_A, C2_04850C_A, C2_05130W_A, C2_05290C_A, C2_05570C_A, C2_05580W_A, C2_05640W_A, C2_05770W_A, C2_05820W_A, C2_06030W_A, C2_06320W_A, C2_06440C_A,
C2_06630C_A, C2_06740W_A, C2_06920C_A, C2_06930C_A, C2_07080C_A, C2_07180W_A, C2_07280W_A, C2_07390C_A, C2_07430C_A, C2_07580W_A, C2_07650C_A, C2_07700C_A, C2_07720C_A, C2_08100W_A, C2_08260W_A, C2_08340C_A, C2_08420W_A, C2_08450W_A, C2_08740W_A, C2_08750W_A, C2_08950W_A, C2_09050C_A, RHA1, C2_09760W_A, C2_09780C_A,
C2_09810C_A, C2_10130W_A, C2_10200W_A, C2_10300C_A, C2_10320C_A, C2_10650W_A, C3_00230C_A, C3_00360W_A, C3_00470W_A, C3_00520W_A, C3_01020W_A, C3_01210C_A, C3_01420C_A, C3_01590W_A, C3_01720C_A, C3_01820W_A, PAL1, C3_01940C_A, C3_02090C_A, C3_02330C_A, YSY6, C3_02570W_A, C3_02630C_A, C3_02660W_A, C3_02710W_A,
C3_02720W_A, C3_02790W_A, C3_02870C_A, C3_02890C_A, C3_02900W_A, C3_02980C_A, C3_02990C_A, C3_03000W_A, C3_03100C_A, C3_03230C_A, C3_03530W_A, C3_04130W_A, C3_04190W_A, C3_04590W_A, C3_04630W_A, C3_04720C_A, C3_04740C_A, C3_04750W_A, C3_04780C_A, NUS1, C3_05320W_A, C3_05450C_A, C3_05550C_A, C3_05880C_A, C3_06400C_A,
C3_06410C_A, C3_06610W_A, C3_06660C_A, C3_06670C_A, C3_06690C_A, C3_06750W_A, IML3, C3_06990W_A, DRS2, C3_07330W_A, C3_07350W_A, C3_07450C_A, C3_07460W_A, EVP1, C3_07540C_A, C3_07760C_A, C3_07770C_A, C3_07840C_A, C4_00410W_A, C4_00710W_A, C4_00800W_A, C4_00840W_A, C4_01220C_A, C4_01230C_A, C4_01420W_A,
C4_01860C_A, C4_02150C_A, C4_02170C_A, C4_02420C_A, C4_02460W_A, C4_02570C_A, CAC1, C4_02690W_A, C4_03000C_A, C4_03080W_A, C4_03130W_A, C4_03160C_A, C4_03200C_A, C4_03460C_A, C4_03480C_A, C4_03500C_A, C4_03690C_A, C4_03770W_A, C4_03860C_A, C4_03990C_A, C4_04010W_A, C4_04190C_A, C4_04250W_A, C4_04280C_A, C4_04330C_A,
C4_04380C_A, C4_04440W_A, C4_04760C_A, C4_04980W_A, C4_05080C_A, C4_05250W_A, C4_05340W_A, C4_05350W_A, C4_05790W_A, C4_05900C_A, REV1, MZT1, C4_06140C_A, C4_06370C_A, C4_06440C_A, TCA17, C4_06670W_A, C4_06810C_A, MNN46, C5_00060C_A, C5_00170W_A, C5_00400C_A, C5_00510W_A, C5_00840W_A, C5_01070C_A,
C5_01290C_A, C5_01440C_A, C5_01490C_A, C5_01530C_A, C5_01590W_A, DOP1, C5_02140C_A, C5_02350C_A, OPY1, C5_02390C_A, C5_02520W_A, C5_02680W_A, C5_02780W_A, SPT8, C5_02920W_A, RUT1, C5_03120W_A, C5_03210C_A, C5_03260C_A, C5_03370C_A, C5_03430W_A, C5_03650C_A, C5_03730W_A, C5_03780C_A, C5_03930C_A,
C5_03950W_A, C5_03960W_A, C5_04260W_A, C5_04410C_A, C5_04540C_A, C5_04690C_A, C5_04890C_A, C5_04940W_A, C5_05020C_A, C6_00260W_A, C6_00270W_A, C6_00310W_A, C6_00400C_A, C6_00490W_A, C6_00540W_A, C6_00810C_A, GPX31, C6_00930C_A, C6_01460C_A, C6_01880W_A, C6_01940W_A, C6_01960W_A, C6_02020C_A, C6_02090C_A, CMI1,
C6_02160W_A, C6_02200C_A, C6_02330W_A, C6_02490C_A, C6_02660C_A, C6_02790C_A, C6_03050C_A, C6_03090W_A, C6_03260W_A, C6_03300C_A, C6_03310W_A, C6_03370W_A, C6_03420W_A, C6_03880W_A, C6_03990C_A, C6_04190C_A, C6_04410C_A, C6_04420W_A, C6_04480C_A, C7_00120W_A, C7_00130W_A, C7_00210C_A, C7_00230W_A, C7_00260C_A, C7_00310C_A,
C7_00420C_A, C7_00430W_A, C7_00450C_A, C7_00580C_A, C7_00630C_A, INP52, C7_00770W_A, C7_00920C_A, KEX1, C7_01050W_A, MSC3, C7_01100C_A, C7_01230C_A, C7_01500W_A, C7_01510W_A, C7_01720W_A, C7_01930C_A, C7_01990C_A, C7_02010C_A, C7_02080W_A, C7_02350C_A, C7_02540W_A, C7_02780W_A, C7_02850W_A, C7_03140W_A,
C7_03150W_A, C7_03160W_A, C7_03240W_A, C7_03410C_A, C7_03480W_A, C7_03500W_A, C7_03580C_A, C7_03660C_A, C7_03690W_A, C7_03800W_A, C7_04000W_A, C7_04060W_A, C7_04120W_A, CAN3, CAP1, CAS4, CAT2, CAT8, CBP1, CCC2, CCN1, CCS1, CDC10, CDC11, CDC12,
CDC24, CDC3, CDC42, CDC43, CDC7, CDG1, CDR1, CEK1, CFL11, CFL2, CFL4, CHO1, CHT1, CHT2, CIP1, CLA4, CLB4, CMD1, CMK2, CPH1, CRC1, CRG1, CRP1, CRZ2, CR_00060C_A,
CR_00110W_A, CR_00880W_A, CR_00910W_A, CR_00990W_A, CR_01220W_A, GPI15, CR_01630C_A, CR_01720W_A, FRK1, CR_02430C_A, CR_02470W_A, ATG13, CR_03020C_A, CR_03780C_A, SEC63, CR_04600W_A, CR_04650W_A, CR_04730W_A, CR_04870C_A, CR_05030W_A, CR_05310W_A, CR_05370W_A, CR_05540C_A, CR_05760C_A, CR_05800C_A,
CR_05840W_A, CR_05960W_A, CR_06170W_A, CR_06380C_A, CR_06500C_A, CR_06510W_A, CR_06570C_A, CR_06580W_A, SPC97, CR_07110C_A, CR_07190W_A, CR_07220C_A, CR_07230W_A, CR_07680C_A, CR_07820W_A, CR_07840C_A, CR_08450C_A, CR_08710W_A, SLP3, CR_09050C_A, CR_09060W_A, CR_09070C_A, CR_09440C_A, CR_09530C_A, CR_09560C_A,
CR_09570W_A, CR_09590W_A, CR_09840C_A, CR_10020C_A, CR_10310W_A, CR_10530W_A, CR_10800C_A, CSE4, CSH1, CSP2, CTA2, CTA24, CTA26, CTA6, CTF5, CTF8, CTM1, CTP1, CTR2, CUE5, CUP1, CUP5, DAD1, DAD2, DAL4,
DAL5, DAL9, DBF4, DCG1, DCK1, DDR48, DEF1, DEM1, DFI1, DFR1, DIP5, DIT2, DJP1, DOG1, DOS2, DPB4, DPM1, DPM2, DPM3, DPP2, DPP3, DUG3, DUT1, DYN1, EBP1,
ECE1, ECI1, ECM22, ECM33, ECM331, EHD3, EMP24, ERG12, ERP5, ERV25, ERV29, ERV46, EXG2, EXM2, EXO70, FAA2-3, FAA21, FAV2, FBP1, FDH1, FET3, FET34, FET99, FGR16, FGR22,
FGR34, FGR38, FGR44, FGR51, FGR6-1, FGR6-10, FGR6-3, FGR6-4, FMP27, FOX2, FRE10, FRE3, FRE7, FRP3, FTR1, FTR2, FUM12, GAD1, GAP4, GCF1, GCN2, GDH2, GDH3, GDI1, GEF2,
GFA1, GIG1, GIN1, GIN4, GIT1, GIT3, GLG2, GLO3, GPA2, GPI2, GPI7, GPI8, GPR1, GPX2, GRE2, GST2, GUT1, GYP1, GYP2, GYP5, HAK1, HEM2, HET1, HEX1, HGC1,
HGT12, HGT13, HGT16, HGT18, HGT19, HGT3, HGT4, HGT5, HGT6, HGT9, HHF1, HHF22, HHO1, HHT2, HHT21, HIP1, HIS1, HIS3, HOL2, HST1, HTA1, HTA2, HTA3, HTB1, HWP1,
HXK1, HYR1, ICL1, IDP2, IFA21, IFF8, IFI3, IFM3, IFR1, IHD1, IHD2, ILV5, INN1, INO2, INO4, INT1, IPL1, IPT1, IQG1, IRO1, IRR1, IST2, JEN2, KAR9, KEX2,
KIP4, KRE1, KSR1, LCB4, LEU4, LIP7, LSC2, LSP1, LTE1, LYS1, LYS143, LYS2, LYS9, MAE1, MAL2, MAL31, MCA1, MCD1, MCD4, MDG1, MDH1, MEA1, MED11, MED9, MET28,
MET4, MFALPHA, MHP1, MIF2, MKK2, MLC1, MLS1, MLT1, MMS22, MNN12, MNN15, MNN24, MNS1, MNT1, MNT2, MON2, MPS1, MRF1, MRP8, MRV2, MRV4, MRV5, MSB1, MSH6, MTLA1,
MXR1, MYO1, MYO2, NAG6, NGT1, OCH1, OGG1, OPT1, OPT3, OPT4, OPT6, ORC1, ORM1, OSH3, OST1, OXR1, PCK1, PCL2, PDC12, PDI1, PDR17, PDS5, PEX22, PEX4, PEX8,
PFY1, PGA13, PGA17, PGA23, PGA34, PGA37, PGA4, PGA46, PGA48, PGA49, PGA54, PGA56, PGA58, PGA59, PGA6, PGA63, PHM7, PHO112, PHO113, PHO13, PIN3, PLB5, PLC2, PLD1, PMC1,
PMI1, PMM1, PMS1, PMT1, PMT2, PMT4, POL1, POL32, PRB1, PRC2, PRN2, PRN3, PSD1, PSD2, PSF1, PSO2, PSP1, PST1, PTC5, PTP2, PTP3, PXA1, PXA2, RAC1, RAD51,
RAD52, RAD53, RAD57, RAD59, RAS1, RAX1, RAX2, RBT1, RBT4, RCT1, RDH54, RDI1, RER2, RET2, RFA2, RFC2, RFX2, RGA2, RGD3, RHD3, RHO1, RHO2, RHO3, RIM1, RIM13,
RIM21, RIM9, RKI1, RLM1, RNR21, RPL40B, RPL42, RPS21B, RSR1, SAP4, SAP5, SAP6, SDC1, SDS22, SEC1, SEC10, SEC12, SEC13, SEC15, SEC22, SEC23, SEC24, SEC26, SEC34, SEC61,
SEC62, SEC72, SEC9, SEP7, SFC1, SFH5, SFT1, SFT2, SGA1, SGS1, SHE3, SHE9, SIR2, SIZ1, SKP1, SMC1, SMI1, SMI1B, SNG4, SNR6, SOD4, SOD5, SOH1, SOL1, SPC19,
SPC2, SPC3, SPE2, SPT14, SRB1, SRD1, SRR1, SRT1, SSD1, SSK2, STB5, STE24, STN1, STT3, SUA72, SUN41, SUR7, TEC1, TEL1, TEM1, TEN1, TERT, TGL99, THS1, TLO1,
TLO10, TLO11, TLO13, TLO34, TLO5, TLO7, TOS1, TOS4, TPM2, TRK1, TRM12, TRS33, TRY4, TUB1, TUB2, TUS1, UAP1, UGA32, UGP1, UME6, URA6, VAC7, VAC8, VAM3, VCX1,
VMA8, VPS1, VPS17, VPS28, VPS33, VPS41, VPS70, WBP1, WOR2, WOR3, WSC2, YBL053, YCK2, YCS4, YKT6, YNK1, YPT52, YPT53, YPT7, YPT72, YVC1, ZCF15, ZCF18, ZCF23, ZCF35,
ZCF8, ZDS1, ZFU2, ZRT2, ZSF1, tE(UUC)1, tE(UUC)5, tE(UUC)7, tR(UCU)1, tR(UCU)3, tR(UCU)4, tR(UCU)5

RNA-seq analysis - WT vs TF Deletion (indirect evidence; PMID 30870623). Strain SN250. Condition: Grown in YPD medium at 30 °C. Transcription factor gene deletion. Genes positively regulated (872):
ABP1, ACB1, ADH1, ADH2, ADH5, AHP1, AKL1, ALG7, ALS2, ALS3, ALS4, ALS5, ALS6, ALS7, ALS9, APR1, AQY1, ARC19, ARE2, ARF1, ASH1, ASR1, ASR2, ATC1, ATO2,
ATO5, ATO6, ATP16, BBC1, BFR1, BGL2, BLP1, BNA4, BNR1, C1_00030C_A, C1_00090W_A, C1_00210C_A, C1_00310W_A, C1_00320W_A, C1_00330C_A, C1_00460W_A, C1_00520W_A, C1_00630W_A, C1_00760W_A, C1_01040W_A, C1_01220C_A, C1_01360C_A, C1_01840C_A, C1_01930W_A, C1_02770W_A,
C1_03120W_A, C1_03150C_A, C1_03490W_A, C1_03510C_A, C1_03540C_A, C1_03660W_A, C1_03690W_A, C1_03750W_A, C1_04180W_A, C1_04270C_A, C1_04350C_A, C1_04460C_A, C1_04590W_A, C1_04790W_A, C1_05150C_A, C1_06190C_A, C1_06300W_A, C1_06510C_A, C1_06600W_A, C1_06640C_A, C1_06840C_A, C1_06890C_A, C1_06920C_A, C1_06970C_A, C1_07010W_A,
C1_07040C_A, C1_07450W_A, C1_07840W_A, C1_08350C_A, C1_08530W_A, YPK1, C1_08780W_A, C1_08930C_A, C1_08960W_A, C1_08970W_A, C1_09220W_A, C1_10280C_A, C1_10340W_A, C1_10420C_A, C1_10710C_A, C1_10750C_A, C1_11140W_A, C1_11200W_A, C1_11250W_A, C1_11270W_A, C1_11580W_A, C1_11600W_A, C1_11670W_A, C1_11960C_A, CWP419,
C1_13040C_A, C1_13190W_A, C1_13500C_A, C1_13590W_A, C1_14030W_A, C1_14310W_A, C1_14320C_A, C1_14350W_A, LSM5, C1_14430C_A, C1_14450C_A, RPN11, C1_14470W_A, C1_14480W_A, C1_14500C_A, C1_14520W_A, C1_14560C_A, C1_14580C_A, C2_00060C_A, C2_00090W_A, C2_00110W_A, C2_00230W_A, C2_00270C_A, C2_00320W_A, C2_00540W_A,
C2_00690W_A, C2_00760C_A, C2_00770W_A, C2_01250W_A, C2_01660C_A, C2_01690W_A, C2_01800W_A, C2_02390W_A, C2_02550C_A, C2_02570W_A, C2_02580W_A, BNA32, C2_02660W_A, C2_02790C_A, BNA31, C2_03630W_A, C2_04300C_A, C2_05170W_A, C2_05600W_A, C2_05640W_A, C2_05820W_A, C2_05860C_A, C2_06570C_A, C2_06610C_A, C2_07420W_A,
C2_07580W_A, C2_07630C_A, C2_07980W_A, C2_08060W_A, C2_08900W_A, C2_08960C_A, C2_09280C_A, C2_09420W_A, C2_09540W_A, C2_09590C_A, C2_09630C_A, C2_09710C_A, C2_09780C_A, C2_09980W_A, C2_10200W_A, MIG2, C2_10600W_A, C2_10630W_A, C2_10650W_A, C2_10670W_A, C2_10680W_A, C2_10830W_A, C2_10850C_A, C2_10860C_A, C2_10870W_A,
C3_00010C_A, C3_00030C_A, C3_00050C_A, C3_00100W_A, C3_00120W_A, C3_00130C_A, C3_00140W_A, C3_00150W_A, C3_00160C_A, C3_00170C_A, C3_00190W_A, C3_00210C_A, C3_00230C_A, C3_00310C_A, C3_00440W_A, C3_00450C_A, EIS1, C3_00940W_A, C3_01260C_A, C3_01280W_A, C3_01510W_A, PMP3, C3_01940C_A, C3_02090C_A, C3_02140C_A,
PSP2, C3_02710W_A, C3_02790W_A, C3_02870C_A, C3_02880W_A, C3_02890C_A, C3_02900W_A, C3_02910W_A, WSS1, C3_02980C_A, C3_02990C_A, C3_03000W_A, C3_03230C_A, MSL5, C3_03920W_A, C3_04330C_A, C3_04590W_A, C3_04700W_A, C3_04780C_A, C3_04810C_A, C3_05150W_A, C3_05990C_A, C3_06170C_A, C3_06280W_A, C3_06350W_A,
C3_06440W_A, C3_06490W_A, C3_06940W_A, C3_07280C_A, C3_07350W_A, PRP19, C3_07490W_A, C3_07670W_A, C3_07820W_A, C3_07840C_A, C3_07850W_A, C3_07880C_A, C3_07900C_A, C3_07910W_A, C3_07920W_A, C3_07930C_A, C3_07940W_A, VMA6, C4_00030C_A, C4_00050W_A, C4_00060W_A, C4_00070C_A, C4_00080C_A, C4_00170W_A, C4_00210W_A,
C4_00230W_A, C4_00250W_A, C4_00260W_A, C4_00410W_A, C4_00420C_A, C4_00680W_A, C4_01610C_A, C4_01640C_A, C4_01760W_A, GPI14, C4_02330C_A, C4_02340W_A, C4_02570C_A, C4_02580W_A, C4_02690W_A, C4_02950C_A, C4_03000C_A, C4_03200C_A, C4_03370C_A, C4_04800W_A, C4_04990C_A, C4_05380C_A, SEG1, C4_05630W_A, C4_06450W_A,
C4_06860C_A, C4_07200C_A, C4_07210W_A, C4_07220C_A, C4_07240W_A, C5_00030W_A, C5_00040C_A, C5_00050W_A, C5_00060C_A, C5_00080C_A, C5_00090C_A, C5_00100C_A, C5_00120W_A, C5_00130C_A, C5_00140C_A, C5_00150C_A, C5_00170W_A, C5_00390C_A, C5_01150C_A, C5_01160C_A, C5_01290C_A, C5_01300C_A, C5_01420W_A, C5_01880C_A, C5_01980C_A,
C5_02040W_A, C5_02110W_A, C5_02140C_A, C5_02330W_A, C5_02690W_A, C5_02780W_A, C5_03140C_A, C5_03460C_A, C5_03470C_A, C5_03480C_A, C5_03490C_A, C5_03510C_A, C5_03570W_A, C5_03780C_A, C5_03960W_A, C5_04330W_A, C5_04470C_A, SPT4, C5_04870W_A, C5_05200C_A, PSY4, C5_05440C_A, C5_05510C_A, C6_00080C_A, C6_00090W_A,
RHT1, C6_00120W_A, C6_00170C_A, C6_00190W_A, NUO3, C6_00210W_A, C6_00240C_A, C6_00250W_A, C6_00260W_A, C6_00270W_A, C6_00920W_A, C6_01210W_A, C6_01400W_A, C6_01870C_A, C6_02400W_A, C6_02560W_A, C6_02580W_A, C6_02650C_A, C6_03180C_A, C6_03320W_A, C6_03460W_A, C6_04250W_A, C6_04550C_A, C6_04560W_A, C6_04650W_A,
C7_00010C_A, C7_00030W_A, C7_00040C_A, C7_00060C_A, C7_00070C_A, C7_00120W_A, C7_00140C_A, C7_00150W_A, C7_00190W_A, C7_00220W_A, C7_00230W_A, C7_00270W_A, C7_00340C_A, C7_00380W_A, C7_00580C_A, C7_00830C_A, C7_00910C_A, C7_01000C_A, C7_01210C_A, C7_01650W_A, C7_01930C_A, C7_01940C_A, C7_02120C_A, C7_02370W_A, C7_02470C_A,
C7_03200C_A, C7_03470W_A, C7_03860W_A, C7_03970C_A, C7_04160W_A, C7_04210C_A, C7_04240C_A, C7_04260W_A, C7_04280C_A, SYF2, C7_04310C_A, C7_04320W_A, C7_04340C_A, CAN3, CAR2, CCT8, CDC13, CDC19, CDC21, CDC23, CDC34, CDR11, CDR4, CHT2, CLG1,
CNH1, COF1, COQ3, COX19, COX5, CPY1, CRH11, CRH12, CRP1, CR_00040C_A, CR_00060C_A, CR_00090C_A, CR_00110W_A, CR_00130C_A, CR_00160C_A, CR_00270C_A, CR_00350W_A, CR_00420W_A, CR_00910W_A, CR_00990W_A, CR_01100C_A, CR_01440C_A, CR_02260C_A, CR_02320W_A, CR_02460W_A,
CR_02470W_A, CR_02670C_A, CR_03020C_A, CR_03340C_A, CR_03620C_A, CR_03690W_A, CR_03730C_A, CR_03780C_A, CR_03870W_A, CR_04220C_A, CR_04230W_A, CR_04490C_A, CR_04730W_A, CR_05370W_A, CR_05470C_A, CR_05750W_A, CR_05800C_A, CR_06070W_A, CR_06140W_A, CR_06210C_A, CR_06290C_A, ICE2, CR_06820W_A, CR_06850C_A, CR_07160C_A,
CR_07230W_A, CR_07480W_A, CR_07910C_A, CR_08040W_A, CR_08050C_A, CR_08290W_A, CR_08300C_A, CR_08330W_A, CR_08610W_A, CR_08650C_A, CR_08670C_A, CR_08680C_A, CR_09140C_A, UBC7, CR_09670C_A, CR_10020C_A, CR_10040W_A, CR_10200W_A, CR_10310W_A, CR_10460W_A, VPS3, CR_10600C_A, CR_10640W_A, CSM1, CR_10800C_A,
CR_10810C_A, SMD1, CR_10830C_A, CSA1, CSH3, CST5, CTA24, CTA26, CTA3, CUP1, CUP5, CYP1, CYP5, DAC1, DAD2, DAG7, DAL1, DAL4, DAL5, DAL9, DCW1, DDI1, DES1, DFG10, DFG5,
DLD2, DOT5, DPP1, DTD2, DUR1,2, DUR7, EAP1, ECM15, ECM3, ECM331, ECM4, EFB1, EFH1, EFT2, EGD2, EMC9, ENO1, EPL1, ERG251, ESS1, EST1, ETR1, FAV3, FBP1, FCY21,
FDH3, FGR24, FGR27, FGR28, FGR32, FGR41, FGR50, FMP45, FUR4, GAP1, GAP4, GAP5, GBP2, GCA2, GDI1, GIS2, GIT2, GLO3, GNP1, GPD2, GPM1, GSL1, GSL2, GST2, GYP1,
HAT2, HEM1, HEM13, HET1, HEX1, HGT18, HGT19, HGT7, HGT8, HHO1, HHT1, HIP1, HIS4, BIO5, HNT2, HOM2, HPA2, HRK1, HSP12, HSP70, HST7, HTA3, HTB1, HWP1, HXK1,
HXK2, HYR1, HYR3, HYU1, IAH1, IFA14, IFF11, IFF3, IFF9, IFU5, IHD1, ILV3, ITS1, ITS2, KAR4, KEL1, KIN2, KRE9, LAP3, LEU4, LYS12, MCA1, MDG1, MDH1-3, MDR1,
MET1, MIM1, MLH3, MLS1, MMD1, MNR2, MP65, MRR2, MTR2, MUC1, MUM2, MUP1, MUQ1, MVD, NAG3, NAG6, NAT2, NAT5, NCR1, NDT80, NOP10, NPL3, NUP159, OLE1, OLE2,
OPT1, OPT3, OPT4, OPT7, OPT8, OSM1, OYE32, PAM16, PAN1, PCK1, PDX3, PFY1, PGA10, PGA11, PGA13, PGA14, PGA18, PGA23, PGA25, PGA28, PGA33, PGA4, PGA45, PGA48, PGA52,
PGA53, PGA54, PGA55, PGA56, PGA58, PGA59, PGA6, PGA62, PGA63, PGA7, PGK1, PHB1, PHHB, PHO15, PHO84, PHO85, PHR2, PHR3, PIL1, PIN3, PLB1, PLB5, PMA1, PMR1, PMT4,
PMT6, PNP1, POL93, POP3, POR1, PPH3, PPT2, PRE1, PRE2, PRE8, PRO1, PRO3, PRP13, PRX1, PST1, PST2, PST3, PTC7, PTP1, PTR22, QCR8, RAD10, RAD14, RAD16, RAD3,
RBE1, RBF1, RBP1, RBR1, RBR3, RBT1, RBT4, RBT7, RCA1, RCE1, RCT1, RDH54, RDN18, RDN25, RDN5, RDN58, RHR2, RIB4, RIM8, RME1, RNR1, RNR22, RPC10, RPC11, RPL11,
RPL13, RPL18, RPL19A, RPL23A, RPL29, RPL3, RPL30, RPL32, RPL37B, RPL40B, RPL43A, RPL4B, RPN10, RPN8, RPO21, RPP0, RPP1B, RPP2A, RPP2B, RPR1, RPS14B, RPS15, RPS16A, RPS24, RPS26A,
RPS8A, RRN3, RRNL, RUB1, RVS161, RVS167, SAH1, SAM35, SAP1, SAP3, SAP6, SAP8, SAP98, SAR1, SCR1, SCS7, SDH1, SDH4, SEC13, SEC6, SEC61, SEC62, SEH1, SFI1, SFL2,
SFP1, SFT2, SGT2, SIT1, SKN2, SKN7, SLA1, SLR1, SMF3, SMT3, SNL1, SNR52, SNR6, SOD3, SOD6, SPS20, SPT20, SPT5, SPT6, SRB1, SSN6, SSR1, STF2, STV1, SUA71,
SUN41, SYS1, TAR1, TCC1, TDH3, TFG1, TIF35, TIM8, TIP1, TKL1, TLO1, TLO10, TLO11, TLO13, TLO16, TLO34, TLO5, TLO7, TLO8, TLO9, TMA19, TOK1, TOM6, TOS1, TPI1,
TPO2, TPO3, TPS3, TRP1, TRP99, TSA1, TSA1B, TTR1, TUP1, TVP18, UBA4, UBI3, UFE1, UGA2, UGA6, UPC2, URA1, VID21, VMA11, VPS2, VPS21, VPS53, VPS70, VRP1, WAL1,
WH11, XKS1, XYL2, YCP4, YDC1, YHB4, YMC2, YPS7, YPT53, YWP1, ZCF3, ZSF1, tA(AGC)5, tD(GUC)5, tE(UUC)3, tF(GAA)1, tL(CAA)3, tL(CAA)6, tN(GUU)3, tQ(UUG)5, tS(CAG)1, tY(GUA)2

RNA-seq - wt vs TF mutant (indirect evidence; PMID 30870623). Strain SN250. Condition: Hyphal growth (YPD + 10% serum at 37.C). Genes positively regulated (36):
AMS1, ARC18, ASM3, BMT3, C1_00970W_A, C1_03910C_A, C1_04340C_A, C1_07100C_A, C1_09770W_A, C1_13430C_A, C1_13490C_A, C2_05990C_A, C3_00610W_A, C4_06280C_A, C4_06290W_A, C5_02980C_A, C6_00630W_A, C6_03000C_A, C6_03520C_A, C6_04340W_A, C7_00680W_A, GDA100, C7_03310W_A, CR_01180W_A, CR_02630C_A,
CR_04460C_A, CTR1, ERG20, GPI1, NCE4, PGA43, PSA2, RPL35, RVS162, SAP10, YKE2
